ARHGAP19 (Rho GTPase activating protein 19)
Signalling relations curated in SPIKE. Organism: Homo sapiens.

- Member of: RhoGAPs (family)
- Downstream: ARHGAP19 activates (+) CDC42 [Katoh 2004, PMID 15492870]
- Interacts with: ATXN3 (IP) [PMID 16713569]; HOMER2 (IP) [PMID 16713569]; DTNA (IP) [PMID 16713569]; HMG20A (IP) [PMID 16713569]; NUP88 (IP) [PMID 16713569]; PAH (IP) [PMID 16713569]; CDK5RAP2 (IP) [PMID 16713569]